Thiazole Biosynthesis I

Organism: Pseudomonas aeruginosa PAO1
Source: PAMDB

Proteins
1-deoxy-D-xylulose-5-phosphate synthase (dxs, PA4044)

Metabolites
L-Tyrosine; Carbon dioxide; 5'-Deoxyadenosine; Water; NADP; NADPH; Pyruvic acid; Hydrogen Ion; L-Methionine; D-Glyceraldehyde 3-phosphate; S-Adenosylmethionine; 1-Deoxy-D-xylulose 5-phosphate

Reactions of these enzymes among the pathway's metabolites
1. D-Glyceraldehyde 3-phosphate + Pyruvic acid + Hydrogen ion => 1-Deoxy-D-xylulose 5-phosphate + Carbon dioxide; enzyme: 1-deoxy-D-xylulose-5-phosphate synthase (dxs)